Organism: Tropheryma whipplei (strain Twist) (Whipple's bacillus)

Member: Flavin-dependent thymidylate synthase, gene thyX (TWT_616), UniProt Q83MS7, EC 2.1.1.148
  dUMP + (6R)-5,10-methylene-5,6,7,8-tetrahydrofolate + NADPH + H(+) = dTMP + (6S)-5,6,7,8-tetrahydrofolate + NADP(+) [RHEA:29043]
  Cofactors: FAD
  Function: Catalyzes the reductive methylation of 2'-deoxyuridine-5'-monophosphate (dUMP) to 2'-deoxythymidine-5'-monophosphate (dTMP) while utilizing 5,10-methylenetetrahydrofolate (mTHF) as the methyl donor, and NADPH and FADH(2) as the reductant.
  Evidence for the pathway: by sequence model

Pathway: dTTP biosynthesis (pyrimidine metabolism) in Tropheryma whipplei (strain Twist) (Whipple's bacillus).
